Protein: DBI (diazepam binding inhibitor, acyl-CoA binding protein)
Species: Homo sapiens
Database: PhosphoSitePlus regulatory sites
Protein type: Lipid-binding
UniProt: P07108

Modified sites with a known effect (1):
- S21 phosphorylation: RHLKTKPsDEEMLFI | function: molecular association, regulation | process: autophagy, induced | other binding: Other (disrupted) | note: inhibits binding to phosphatidylethanolamine | PMID 36280213
